IST2 (SGD:S000000290)
GO-CAM causal activity model. Organism: Saccharomyces cerevisiae S288C.

Annotated activities:
- IST2 has lipid binding [PMID 19453974]
- IST2 acts in regulation of phosphatidylinositol dephosphorylation [PMID 23237950]
- IST2 acts causally upstream of or within establishment of protein localization (ends in endoplasmic reticulum-plasma membrane contact site; primary input OSH6) [PMID 34259806]
- IST2 acts causally upstream of or within establishment of protein localization (ends in endoplasmic reticulum-plasma membrane contact site; primary input OSH7) [PMID 34259806]
- IST2 acts causally upstream of or within establishment of protein localization (part of phospholipid transport; ends in endoplasmic reticulum-plasma membrane contact site; primary input OSH6) [PMID 32327560]
- IST2 acts in endoplasmic reticulum membrane organization [PMID 23237950]
- IST2 acts in protein localization to plasma membrane (input BAP2) [PMID 24416406]
- IST2 has phospholipid scramblase activity [PMID 40866577]
- IST2 has phospholipid scramblase activity; occurs in endoplasmic reticulum-plasma membrane contact site; part of lipid homeostasis [PMID 40550329, PMID 41474610]
Other statements:
- IST2 (located in cell periphery) [PMID 26928762]
- IST2 (located in cellular bud membrane) [PMID 11030653]
- IST2 (located in cellular bud membrane) [PMID 13679573]
- IST2 (located in cortical endoplasmic reticulum) [PMID 23237950]
- IST2 (located in cortical endoplasmic reticulum) [PMID 40550329]
- IST2 (located in plasma membrane) [PMID 11030653]
- IST2 (located in plasma membrane) [PMID 17234190]